naphthalene 1,2-oxide
Mus musculus, Comparative Toxicogenomics Database, MeSH C042033

Naphthalene 1,2-oxide binds to protein:
- Alb (PMID 12385719)
